Regulon: PsrA regulon
Organism: Shewanella denitrificans OS217
Source: RegPrecise 3
Regulator type: Transcription factor
Regulation mode: repressor
Size: 23 genes in 15 operons
Method: comparative genomics reconstruction; positions are relative to the first gene's start codon
Biological process: Fatty acid degradation
Effector: Oleate
Regulator family: TetR
Regulator locus tag: Sden_2116
Regulog: PsrA - Shewanellaceae

Regulated operons:
Operon psrA-fadE1
  Site: ATTTAAACAGGTGTTTTAAA at -24 (score 6)
  psrA (Sden_2116): fatty acid degradation transcriptional regulator, TetR family
  fadE1 (Sden_2115): oxidoreductase, acyl-CoA dehydrogenase family
Operon fadE2
  Site: TTTTAAACAATTGTTTGAAA at -150 (score 5.7)
  fadE2 (Sden_1764): oxidoreductase, acyl-CoA dehydrogenase family
Operon Sbal_0657
  Site: ATTCAAGCGAGCGTTTGAAT at -46 (score 5.5)
  Sbal_0657 (Sden_0953): hypothetical protein
Operon SO0080
  Site: TACCAAACGAGCGTTTAAAT at -20 (score 5.3)
  SO0080 (Sden_0074): thioesterase superfamily protein
Operon acdH
  Site: ATTAAAACACATGTTTGAAT at -39 (score 6.1)
  acdH (Sden_1761): acyl-CoA dehydrogenase family protein
Operon echH
  Site: AATTAAACAGATGTTTGAAT at -81 (score 6.1)
  echH (Sden_3229): enoyl-CoA hydratase/isomerase family protein
Operon sdhC-sdhD-sdhA-sdhB
  Site: ATTTAAATAAGCGTTTAATT at -374 (score 5.6)
  sdhC (Sden_2187): succinate dehydrogenase, cytochrome b556 subunit
  sdhD (Sden_2186): succinate dehydrogenase subunit D
  sdhA (Sden_2185): succinate dehydrogenase, flavoprotein subunit
  sdhB (Sden_2184): succinate dehydrogenase, iron-sulfur protein
Operon gltA
  Site: AATTAAACGCTTATTTAAAT at -50 (score 5.6)
  gltA (Sden_2189): citrate synthase
Operon etfB-etfA
  Site: ATGCAAACGCTTGTTTAACA at -120 (score 5.1)
  etfB (Sden_2539): electron transfer flavoprotein, beta subunit
  etfA (Sden_2538): electron transfer flavoprotein, alpha subunit
Operon fadH
  Sites: TTTAAATCACTTGTTTAAAA at -31 (score 5); TTTAAAAAGGATGTTTGAAT at -18 (score 5.4)
  fadH (Sden_1900): NADP-dependent 2,4-dienoyl-CoA reductase
Operon aceB-aceA
  Site: ATTAAAACGGTCGTTTGATG at -470 (score 5.3)
  aceB (Sden_1245): malate synthase A
  aceA (Sden_1246): isocitrate lyase
Operon SO2935
  Site: TTTAAAACAATCGTTTACTT at -73 (score 5.3)
  SO2935 (Sden_2473): oxidoreductase, short-chain dehydrogenase/reductase family
Operon fadB-fadA
  Site: AATTAAACGGCCGTTTAAAT at -149 (score 6.1)
  fadB (Sden_0015): fatty oxidation complex, alpha subunit
  fadA (Sden_0014): fatty oxidation complex, beta subunit
Operon fadI-fadJ
  Site: AAATAAACGGGTGTTTAAAA at -141 (score 5.4)
  fadI (Sden_1529): fatty oxidation complex, beta subunit
  fadJ (Sden_1530): fatty oxidation complex, alpha subunit
Operon fadD1
  Site: ATTTAAACGGCCGTATGATT at -169 (score 5.6)
  fadD1 (Sden_1625): long-chain-fatty-acid--CoA ligase
